Regulon: AouR regulon
Species: Bifidobacterium animalis subsp. lactis AD011
Database: RegPrecise 3
Biological process: Arabinose oligosaccharide utilization
Regulator family: LacI
Regulator locus tag: BLA_1514
Regulog: AouR - Bifidobacteriaceae
Regulator type: Transcription factor
Size: 3 genes in 2 operons
Method: comparative genomics reconstruction; positions are relative to the first gene's start codon

Regulated operons:
Operon hypBA1-aouT
  Site: GGAAGGAAATATTTCCCAAC at -113 (score 5.3)
  hypBA1 (BLA_1513): Non-reducing end beta-L-arabinofuranosidase (EC 3.2.1.185)
  aouT (BLA_1512): Arabinose oligosaccharide permease
Operon aouR
  Site: GTTGGGAAATATTTCCTTCC at -47 (score 5.3)
  aouR (BLA_1514): Arabinose oligosaccharide utilization transcriptional regulator, LacI family
